Expression Profile and Biological Role of Immune Checkpoints in Disease Progression of HIV/SIV Infection
Expression Profile and Biological Role of Immune Checkpoints in Disease Progression of HIV/SIV Infection. Yuting Sun, et al. Viruses. 2022 Mar;14(3):581. PMC8955100, F1

Immune checkpoint proteins impair proliferation and multi-functionality of T cells. Interaction between immune checkpoint markers and their ligands transmits inhibitory signals to CD4+ and CD8+ T cells. These inhibitory signals limit TCR- and CD28-mediated co-stimulatory pathway, including the NF-κB, NFAT, and AP-1 signaling pathways, which suppress proliferation, cytokine production, and cytotoxic response. IC blockers are able to cause ligand dissociation from the ICs and restore T cell activation.

Text mining of the figure suggests these Homo sapiens genes: CD48, LAG3, PVR, TIGIT, ZAP70, CD4, LCK, CD28, CD160, BTLA
Text mining of the figure suggests these Mus musculus genes: Cd48, Pvr, Tigit, Zap70, Cd4, Lck, Cd28, ap, Cd160, Btla
